Organism: Homo sapiens
Source: UniProt keyword, keyword

Members (17476):
1. CUEDC1, CUEDC2, CUL1, CUL2, CUL3, CUL4A, CUL4B, CUL5, CUL7, CUL9, CUSTOS, CUTA, CUTC, CUX1, CUX2, CUZD1, CWC15, CWC22, CWC25, CWC27, CWF19L1, CWF19L2, CWH43, CX3CL1, CX3CR1, CXADR, CXCL1, CXCL10, CXCL11, CXCL12, CXCL13, CXCL14, CXCL16, CXCL17, CXCL2, CXCL3, CXCL5, CXCL6, CXCL8, CXCL9, CXCR1, CXCR2, CXCR3, CXCR4, CXCR5, CXCR6, CXXC1, CXXC4, CXXC5, CXorf38
2. CXorf49, CXorf58, CXorf65, CXorf66, CYB561, CYB561A3, CYB561D2, CYB5A, CYB5B, CYB5D1, CYB5D2, CYB5R1, CYB5R2, CYB5R3, CYB5R4, CYB5RL, CYBA, CYBB, CYBC1, CYBRD1, CYC1, CYCS, CYFIP1, CYFIP2, CYGB, CYLC1, CYLC2, CYLD, CYP11A1, CYP11B1, CYP11B2, CYP17A1, CYP19A1, CYP1A1, CYP1A2, CYP1B1, CYP20A1, CYP21A2, CYP24A1, CYP26A1, CYP26B1, CYP27A1, CYP27B1, CYP27C1, CYP2A13, CYP2A6, CYP2A7, CYP2B6, CYP2C18, CYP2C19
3. CYP2C8, CYP2C9, CYP2D6, CYP2E1, CYP2J2, CYP2R1, CYP2S1, CYP2U1, CYP2W1, CYP39A1, CYP3A4, CYP3A5, CYP3A7, CYP46A1, CYP4A11, CYP4A22, CYP4B1, CYP4F11, CYP4F12, CYP4F2, CYP4F22, CYP4F3, CYP4F8, CYP4V2, CYP4X1, CYP4Z1, CYP51A1, CYP7A1, CYP7B1, CYP8B1, CYREN, CYRIA, CYRIB, CYS1, CYSLTR1, CYSRT1, CYSTM1, CYTH1, CYTH2, CYTH3, CYTH4, CYTIP, CYTL1, CZIB, D2HGDH, DAAM1, DAAM2, DAB1, DAB2, DAB2IP
4. DACH1, DACH2, DACT1, DACT2, DACT3, DAD1, DAG1, DAGLA, DAGLB, DALRD3, DAND5, DAO, DAP, DAP3, DAPK1, DAPK2, DAPK3, DAPL1, DAPP1, DARS1, DARS2, DAW1, DAXX, DAZAP1, DAZAP2, DAZL, DBF4, DBF4B, DBH, DBI, DBN1, DBNDD1, DBNDD2, DBNL, DBP, DBR1, DBT, DBX1, DBX2, DCAF1, DCAF10, DCAF11, DCAF12, DCAF12L1, DCAF12L2, DCAF13, DCAF15, DCAF16, DCAF17, DCAF4
5. DCAF4L1, DCAF4L2, DCAF5, DCAF6, DCAF7, DCAF8, DCAF8L1, DCAF8L2, DCAKD, DCBLD1, DCBLD2, DCC, DCD, DCDC1, DCDC2, DCDC2B, DCDC2C, DCHS1, DCHS2, DCK, DCLK1, DCLK2, DCLK3, DCLRE1A, DCLRE1B, DCLRE1C, DCN, DCP1A, DCP1B, DCP2, DCPS, DCST2, DCT, DCTD, DCTN1, DCTN2, DCTN3, DCTN4, DCTN5, DCTN6, DCTPP1, DCUN1D1, DCUN1D2, DCUN1D3, DCUN1D4, DCUN1D5, DCX, DCXR, DDA1, DDAH1
6. DDAH2, DDB1, DDB2, DDC, DDHD1, DDHD2, DDI1, DDI2, DDIAS, DDIT4, DDN, DDO, DDOST, DDR1, DDR2, DDRGK1, DDT, DDX1, DDX10, DDX11, DDX11L8, DDX12P, DDX17, DDX18, DDX19A, DDX19B, DDX20, DDX21, DDX23, DDX24, DDX25, DDX27, DDX28, DDX31, DDX39A, DDX39B, DDX3X, DDX3Y, DDX4, DDX41, DDX42, DDX43, DDX46, DDX47, DDX49, DDX5, DDX50, DDX51, DDX52, DDX53
7. DDX54, DDX55, DDX56, DDX59, DDX6, DDX60, DDX60L, DEAF1, DECR1, DECR2, DEDD, DEDD2, DEF6, DEF8, DEFA1B, DEFA3, DEFA4, DEFA5, DEFA6, DEFB1, DEFB104A, DEFB105A, DEFB112, DEFB118, DEFB119, DEFB126, DEFB127, DEFB129, DEFB132, DEFB4A, DEGS1, DEGS2, DEK, DELE1, DENND10, DENND11, DENND1A, DENND1B, DENND1C, DENND2A, DENND2B, DENND2C, DENND2D, DENND3, DENND4A, DENND4B, DENND4C, DENND5A, DENND5B, DENND6A
8. DENND6B, DENR, DEPDC1, DEPDC1B, DEPDC5, DEPDC7, DEPP1, DEPTOR, DERA, DERL1, DERL2, DERL3, DERPC, DES, DESI1, DESI2, DET1, DEUP1, DEXI, DFFA, DFFB, DGAT1, DGAT2, DGCR2, DGCR6, DGCR6L, DGCR8, DGKA, DGKB, DGKD, DGKE, DGKG, DGKH, DGKI, DGKK, DGKQ, DGKZ, DGLUCY, DGUOK, DHCR24, DHCR7, DHDDS, DHDH, DHFR, DHFR2, DHH, DHODH, DHPS, DHRS1, DHRS11
9. DHRS12, DHRS13, DHRS2, DHRS3, DHRS4, DHRS4L1, DHRS4L2, DHRS7, DHRS7B, DHRS7C, DHRS9, DHRSX, DHTKD1, DHX15, DHX16, DHX29, DHX30, DHX32, DHX33, DHX34, DHX35, DHX36, DHX37, DHX38, DHX40, DHX57, DHX58, DHX8, DHX9, DIABLO, DIAPH1, DIAPH2, DIAPH3, DICER1, DIDO1, DIMT1, DIO1, DIO3, DIP2A, DIP2B, DIP2C, DIPK1A, DIPK1B, DIPK1C, DIPK2A, DIPK2B, DIRAS1, DIRAS2, DIRAS3, DIS3
10. DIS3L, DIS3L2, DISC1, DISP1, DISP2, DISP3, DIXDC1, DKC1, DKK1, DKK2, DKK3, DKK4, DKKL1, DLAT, DLC1, DLD, DLEC1, DLEU7, DLG1, DLG2, DLG3, DLG4, DLG5, DLGAP1, DLGAP2, DLGAP3, DLGAP4, DLGAP5, DLK1, DLK2, DLL1, DLL3, DLL4, DLST, DLX1, DLX2, DLX3, DLX4, DLX5, DLX6, DMAC1, DMAC2, DMAC2L, DMAP1, DMBT1, DMBX1, DMC1, DMD, DMGDH, DMKN
11. DMP1, DMPK, DMRT1, DMRT2, DMRT3, DMRTA1, DMRTA2, DMRTB1, DMRTC2, DMTF1, DMTN, DMWD, DMXL1, DMXL2, DNA2, DNAAF1, DNAAF10, DNAAF11, DNAAF19, DNAAF2, DNAAF3, DNAAF4, DNAAF5, DNAAF6, DNAAF8, DNAAF9, DNAH1, DNAH10, DNAH11, DNAH12, DNAH14, DNAH17, DNAH2, DNAH3, DNAH5, DNAH6, DNAH7, DNAH8, DNAH9, DNAI1, DNAI2, DNAI3, DNAI4, DNAI7, DNAJA1, DNAJA2, DNAJA3, DNAJA4, DNAJB1, DNAJB11
12. DNAJB12, DNAJB13, DNAJB14, DNAJB2, DNAJB3, DNAJB4, DNAJB5, DNAJB6, DNAJB8, DNAJB9, DNAJC1, DNAJC10, DNAJC11, DNAJC12, DNAJC13, DNAJC14, DNAJC15, DNAJC16, DNAJC17, DNAJC18, DNAJC19, DNAJC2, DNAJC21, DNAJC22, DNAJC24, DNAJC25, DNAJC27, DNAJC28, DNAJC3, DNAJC30, DNAJC4, DNAJC5, DNAJC5B, DNAJC6, DNAJC7, DNAJC8, DNAJC9, DNAL1, DNAL4, DNALI1, DNASE1, DNASE1L1, DNASE1L2, DNASE1L3, DNASE2, DND1, DNER, DNHD1, DNLZ, DNM1
13. DNM1L, DNM1P46, DNM2, DNM3, DNMBP, DNMT1, DNMT3A, DNMT3B, DNPEP, DNPH1, DNTT, DNTTIP1, DNTTIP2, DOC2A, DOC2B, DOCK1, DOCK10, DOCK11, DOCK2, DOCK3, DOCK4, DOCK5, DOCK6, DOCK7, DOCK8, DOCK8-AS1, DOCK9, DOHH, DOK1, DOK2, DOK3, DOK4, DOK5, DOK6, DOK7, DOLK, DOLPP1, DONSON, DOP1A, DOP1B, DOT1L, DPAGT1, DPCD, DPEP1, DPEP2, DPEP2NB, DPEP3, DPF1, DPF2, DPF3
14. DPH1, DPH2, DPH3, DPH5, DPH6, DPH7, DPM1, DPM2, DPM3, DPP10, DPP3, DPP4, DPP6, DPP7, DPP8, DPP9, DPPA2, DPPA3, DPPA4, DPPA5, DPT, DPY19L1, DPY19L2, DPY19L3, DPY19L4, DPY30, DPYD, DPYS, DPYSL2, DPYSL3, DPYSL4, DPYSL5, DQX1, DR1, DRAM1, DRAM2, DRAP1, DRAXIN, DRC1, DRC3, DRC7, DRD1, DRD4, DRG1, DRG2, DRGX, DRICH1, DROSHA, DRP2, DSC1
15. DSC2, DSC3, DSCAM, DSCAML1, DSCC1, DSE, DSEL, DSG1, DSG2, DSG3, DSG4, DSN1, DSP, DSPP, DST, DSTN, DSTYK, DTD1, DTD2, DTHD1, DTL, DTNA, DTNB, DTNBP1, DTWD1, DTWD2, DTX1, DTX2, DTX3, DTX3L, DTX4, DTYMK, DUOX1, DUOX2, DUOXA1, DUOXA2, DUS1L, DUS2, DUS3L, DUS4L, DUSP1, DUSP10, DUSP11, DUSP12, DUSP13A, DUSP13B, DUSP14, DUSP15, DUSP16, DUSP18
16. DUSP19, DUSP2, DUSP21, DUSP22, DUSP23, DUSP26, DUSP28, DUSP29, DUSP3, DUSP4, DUSP5, DUSP6, DUSP7, DUSP8, DUSP9, DUT, DVL1, DVL2, DVL3, DXO, DYDC1, DYDC2, DYM, DYNC1H1, DYNC1I1, DYNC1I2, DYNC1LI1, DYNC1LI2, DYNC2H1, DYNC2I1, DYNC2I2, DYNC2LI1, DYNLL1, DYNLL2, DYNLRB1, DYNLRB2, DYNLT1, DYNLT2, DYNLT2B, DYNLT3, DYNLT4, DYNLT5, DYRK1A, DYRK1B, DYRK2, DYRK3, DYRK4, DYSF, DZANK1, DZIP1
17. DZIP1L, DZIP3, E2F1, E2F2, E2F3, E2F4, E2F5, E2F6, E2F7, E2F8, E4F1, EAF1, EAF2, EAPP, EARS2, EBAG9, EBF1, EBF2, EBF3, EBF4, EBI3, EBNA1BP2, EBP, EBPL, ECD, ECE1, ECEL1, ECH1, ECHDC1, ECHDC2, ECHDC3, ECHS1, ECI1, ECI2, ECM1, ECM2, ECPAS, ECRG4, ECSCR, ECSIT, ECT2, ECT2L, EDA, EDA2R, EDAR, EDARADD, EDC3, EDC4, EDDM3A, EDDM3B
18. EDEM1, EDEM2, EDEM3, EDF1, EDIL3, EDN1, EDN2, EDN3, EDNRA, EDNRB, EDRF1, EEA1, EED, EEF1A1, EEF1A1P5, EEF1A2, EEF1AKMT1, EEF1AKMT2, EEF1AKMT3, EEF1AKMT4, EEF1B2, EEF1D, EEF1E1, EEF1G, EEF2, EEF2K, EEF2KMT, EEFSEC, EEIG1, EEIG2, EEPD1, EFCAB10, EFCAB11, EFCAB13, EFCAB14, EFCAB2, EFCAB3, EFCAB5, EFCAB6, EFCAB7, EFCAB9, EFCC1, EFEMP1, EFEMP2, EFHB, EFHC1, EFHC2, EFHD1, EFHD2, EFL1
19. EFNA1, EFNA2, EFNA3, EFNA4, EFNA5, EFNB1, EFNB2, EFNB3, EFR3A, EFR3B, EFS, EFTUD2, EGF, EGFL6, EGFL7, EGFL8, EGFLAM, EGFR, EGLN1, EGLN2, EGLN3, EGR1, EGR2, EGR3, EHBP1, EHBP1L1, EHD1, EHD2, EHD3, EHD4, EHF, EHHADH, EHMT1, EHMT2, EI24, EID1, EID2, EID2B, EID3, EIF1, EIF1AD, EIF1AX, EIF1B, EIF2A, EIF2AK1, EIF2AK2, EIF2AK3, EIF2AK4, EIF2B1, EIF2B2
20. EIF2B3, EIF2B4, EIF2B5, EIF2D, EIF2S1, EIF2S2, EIF2S3, EIF2S3B, EIF3A, EIF3B, EIF3C, EIF3CL, EIF3D, EIF3E, EIF3F, EIF3G, EIF3H, EIF3I, EIF3J, EIF3K, EIF3L, EIF3M, EIF4A1, EIF4A2, EIF4A3, EIF4B, EIF4E, EIF4E1B, EIF4E2, EIF4E3, EIF4EBP1, EIF4EBP2, EIF4EBP3, EIF4ENIF1, EIF4G1, EIF4G2, EIF4G3, EIF4H, EIF5, EIF5A, EIF5A2, EIF5AL1, EIF5B, EIF6, EIPR1, ELAC1, ELAC2, ELANE, ELAPOR1, ELAPOR2
21. ELAVL1, ELAVL2, ELAVL3, ELAVL4, ELF1, ELF2, ELF3, ELF4, ELF5, ELFN1, ELFN2, ELK1, ELK3, ELK4, ELL, ELL2, ELL3, ELMO1, ELMO2, ELMO3, ELMOD1, ELMOD2, ELMOD3, ELN, ELOA, ELOB, ELOC, ELOF1, ELOVL1, ELOVL2, ELOVL4, ELOVL5, ELOVL6, ELOVL7, ELP1, ELP2, ELP3, ELP4, ELP5, ELP6, ELSPBP1, EMB, EMC1, EMC10, EMC2, EMC3, EMC4, EMC6, EMC7, EMC8
22. EMC9, EMCN, EMD, EME1, EME2, EMG1, EMID1, EMILIN1, EMILIN2, EMILIN3, EML1, EML2, EML3, EML4, EML5, EML6, EMP1, EMP2, EMP3, EMSY, EMX1, EMX2, EN1, EN2, ENAH, ENAM, ENC1, ENDOD1, ENDOG, ENDOU, ENDOV, ENG, ENGASE, ENHO, ENKD1, ENKUR, ENO1, ENO2, ENO3, ENO4, ENOPH1, ENOSF1, ENOX1, ENOX2, ENPEP, ENPP1, ENPP2, ENPP3, ENPP4, ENPP5
23. ENPP6, ENPP7, ENSA, ENTHD1, ENTPD1, ENTPD2, ENTPD3, ENTPD4, ENTPD5, ENTPD6, ENTPD7, ENTPD8, ENTR1, ENTREP1, ENTREP2, ENTREP3, ENY2, EOGT, EOLA1, EOMES, EP300, EP400, EP400P1, EPAS1, EPB41, EPB41L1, EPB41L2, EPB41L3, EPB41L4A, EPB41L4B, EPB41L5, EPB42, EPC1, EPC2, EPCAM, EPDR1, EPG5, EPGN, EPHA1, EPHA10, EPHA2, EPHA3, EPHA4, EPHA5, EPHA6, EPHA7, EPHA8, EPHB1, EPHB2, EPHB3
24. EPHB4, EPHB6, EPHX1, EPHX2, EPHX3, EPHX4, EPM2A, EPM2AIP1, EPN1, EPN2, EPN3, EPOP, EPOR, EPPIN, EPPK1, EPRS1, EPS15, EPS15L1, EPS8, EPS8L1, EPS8L2, EPS8L3, EPSTI1, EPX, EPYC, EQTN, ERAL1, ERAP1, ERAP2, ERAS, ERBB2, ERBB3, ERBB4, ERBIN, ERC1, ERC2, ERCC1, ERCC2, ERCC3, ERCC4, ERCC5, ERCC6, ERCC6L, ERCC6L2, ERCC8, EREG, ERF, ERFE, ERG, ERG28
25. ERGIC1, ERGIC2, ERGIC3, ERH, ERI1, ERI2, ERI3, ERICH1, ERICH2, ERICH3, ERICH4, ERICH5, ERICH6, ERICH6B, ERLEC1, ERLIN1, ERLIN2, ERMAP, ERMARD, ERMN, ERMP1, ERN1, ERN2, ERO1A, ERO1B, ERP27, ERP29, ERP44, ERRFI1, ERV3-1, ERVFRD-1, ERVH48-1, ERVK-5, ERVMER34-1, ERVS71-1, ERVV-2, ERVW-1, ESAM, ESCO1, ESCO2, ESD, ESF1, ESM1, ESPL1, ESPN, ESPNL, ESR1, ESR2, ESRP1, ESRP2
26. ESRRA, ESRRB, ESRRG, ESS2, ESX1, ESYT1, ESYT2, ESYT3, ETAA1, ETF1, ETFA, ETFB, ETFBKMT, ETFDH, ETFRF1, ETHE1, ETNK1, ETNK2, ETNPPL, ETS1, ETS2, ETV1, ETV3, ETV4, ETV5, ETV6, ETV7, EURL, EVA1A, EVA1B, EVA1C, EVC, EVC2, EVI2A, EVI2B, EVI5, EVI5L, EVL, EVPL, EVPLL, EVX1, EVX2, EWSR1, EXD1, EXD2, EXD3, EXO1, EXO5, EXOC1, EXOC2
27. EXOC3, EXOC3L1, EXOC3L2, EXOC3L4, EXOC4, EXOC5, EXOC6, EXOC6B, EXOC7, EXOC8, EXOG, EXOSC1, EXOSC10, EXOSC2, EXOSC3, EXOSC4, EXOSC5, EXOSC6, EXOSC7, EXOSC8, EXOSC9, EXPH5, EXT1, EXT2, EXTL1, EXTL2, EXTL3, EYA1, EYA2, EYA3, EYA4, EYS, EZH1, EZH2, EZHIP, EZR, F10, F11, F11R, F12, F13A1, F13B, F2, F2R, F2RL1, F2RL2, F2RL3, F3, F5, F7
28. F8, F8A3, F9, FA2H, FAAH, FAAH2, FAAP100, FAAP20, FAAP24, FABP1, FABP12, FABP2, FABP3, FABP4, FABP5, FABP5P3, FABP6, FABP7, FABP9, FADD, FADS1, FADS2, FADS3, FADS6, FAF1, FAF2, FAH, FAHD1, FAHD2A, FAHD2B, FAIM, FAIM2, FAM107A, FAM107B, FAM110A, FAM110B, FAM110C, FAM110D, FAM111A, FAM111B, FAM114A1, FAM114A2, FAM117A, FAM117B, FAM118A, FAM118B, FAM120A, FAM120B, FAM120C, FAM124A
29. FAM124B, FAM131A, FAM131B, FAM131C, FAM133A, FAM133B, FAM135A, FAM135B, FAM136A, FAM13A, FAM13B, FAM13C, FAM149A, FAM149B1, FAM151A, FAM151B, FAM153B, FAM156A, FAM161A, FAM161B, FAM162A, FAM162B, FAM163A, FAM163B, FAM167A, FAM167B, FAM168A, FAM168B, FAM169A, FAM170A, FAM171A1, FAM171A2, FAM171B, FAM174A, FAM174B, FAM174C, FAM177A1, FAM177B, FAM178B, FAM180A, FAM180B, FAM181A, FAM181B, FAM184A, FAM184B, FAM185A, FAM186A, FAM186B, FAM187A, FAM187B
30. FAM193A, FAM193B, FAM199X, FAM200A, FAM200B, FAM200C, FAM204A, FAM209A, FAM209B, FAM20A, FAM20B, FAM20C, FAM210A, FAM210B, FAM216A, FAM216B, FAM217B, FAM219A, FAM219B, FAM220A, FAM221A, FAM221B, FAM222A, FAM222B, FAM227A, FAM227B, FAM228B, FAM229B, FAM234A, FAM234B, FAM240C, FAM241A, FAM241B, FAM24A, FAM24B, FAM32A, FAM3A, FAM3B, FAM3C, FAM3D, FAM43A, FAM47A, FAM47B, FAM47C, FAM50A, FAM50B, FAM53A, FAM53B, FAM53C, FAM76A
31. FAM76B, FAM78A, FAM81A, FAM81B, FAM83A, FAM83B, FAM83C, FAM83D, FAM83E, FAM83F, FAM83G, FAM83H, FAM89A, FAM89B, FAM8A1, FAM90A27P, FAM91A1, FAM98A, FAM98B, FAM98C, FAM9A, FAM9B, FAM9C, FAN1, FANCA, FANCB, FANCC, FANCD2, FANCE, FANCF, FANCG, FANCI, FANCL, FANCM, FANK1, FAP, FAR1, FAR2, FARP1, FARP2, FARS2, FARSA, FARSB, FAS, FASLG, FASN, FASTK, FASTKD1, FASTKD2, FASTKD3
32. FASTKD5, FAT1, FAT2, FAT3, FAT4, FATE1, FAU, FAXC, FAXDC2, FBF1, FBH1, FBL, FBLIM1, FBLL1, FBLN1, FBLN2, FBLN5, FBLN7, FBN1, FBN2, FBN3, FBP1, FBP2, FBRS, FBRSL1, FBXL12, FBXL13, FBXL14, FBXL15, FBXL16, FBXL17, FBXL18, FBXL19, FBXL2, FBXL20, FBXL22, FBXL3, FBXL4, FBXL5, FBXL6, FBXL7, FBXL8, FBXO10, FBXO11, FBXO15, FBXO16, FBXO17, FBXO2, FBXO21, FBXO22
33. FBXO24, FBXO25, FBXO27, FBXO28, FBXO3, FBXO30, FBXO31, FBXO32, FBXO33, FBXO34, FBXO36, FBXO38, FBXO4, FBXO40, FBXO41, FBXO42, FBXO43, FBXO44, FBXO45, FBXO46, FBXO48, FBXO5, FBXO6, FBXO7, FBXO8, FBXO9, FBXW10, FBXW11, FBXW12, FBXW2, FBXW4, FBXW5, FBXW7, FBXW8, FBXW9, FCAMR, FCAR, FCER1A, FCER1G, FCER2, FCF1, FCGBP, FCGR1A, FCGR1BP, FCGR2A, FCGR2B, FCGR2C, FCGR3A, FCGR3B, FCGRT
34. FCHO1, FCHO2, FCHSD1, FCHSD2, FCMR, FCN1, FCN2, FCN3, FCRL1, FCRL2, FCRL3, FCRL4, FCRL5, FCRL6, FCRLA, FCRLB, FCSK, FDCSP, FDFT1, FDPS, FDX1, FDX2, FDXACB1, FDXR, FECH, FEM1A, FEM1B, FEM1C, FEN1, FER, FER1L5, FER1L6, FERMT1, FERMT2, FERMT3, FERRY3, FES, FETUB, FEV, FEZ1, FEZ2, FEZF2, FFAR2, FGA, FGB, FGD1, FGD2, FGD3, FGD4, FGD5
35. FGD6, FGF1, FGF10, FGF12, FGF13, FGF14, FGF17, FGF18, FGF19, FGF2, FGF20, FGF21, FGF22, FGF23, FGF3, FGF4, FGF5, FGF6, FGF7, FGF9, FGFBP1, FGFBP2, FGFBP3, FGFR1, FGFR1OP2, FGFR2, FGFR3, FGFR4, FGFRL1, FGG, FGGY, FGL1, FGL2, FGR, FH, FHAD1, FHDC1, FHIP1A, FHIP1B, FHIP2A, FHIP2B, FHIT, FHL1, FHL2, FHL3, FHL5, FHOD1, FHOD3, FIBCD1, FIBIN
36. FIBP, FICD, FIG4, FIGN, FIGNL1, FIGNL2, FILIP1, FILIP1L, FIP1L1, FIRRM, FIS1, FITM1, FITM2, FIZ1, FJX1, FKBP10, FKBP11, FKBP14, FKBP15, FKBP1A, FKBP1B, FKBP1C, FKBP2, FKBP3, FKBP4, FKBP5, FKBP6, FKBP7, FKBP8, FKBP9, FKBPL, FKRP, FKTN, FLACC1, FLAD1, FLCN, FLG, FLG2, FLI1, FLII, FLNA, FLNB, FLNC, FLOT1, FLOT2, FLRT1, FLRT2, FLRT3, FLT1, FLT3
37. FLT3LG, FLT4, FLVCR1, FLVCR2, FLYWCH1, FLYWCH2, FMC1, FMN1, FMN2, FMNL1, FMNL2, FMNL3, FMO1, FMO2, FMO3, FMO4, FMO5, FMO6P, FMOD, FMR1, FMR1NB, FN1, FN3K, FN3KRP, FNBP1, FNBP1L, FNBP4, FNDC1, FNDC10, FNDC11, FNDC3A, FNDC3B, FNDC4, FNDC5, FNDC7, FNDC8, FNDC9, FNIP1, FNIP2, FNTA, FNTB, FOCAD, FOLH1, FOLH1B, FOLR1, FOLR2, FOLR3, FOS, FOSB, FOSL1
38. FOSL2, FOXA1, FOXA2, FOXA3, FOXB1, FOXB2, FOXC1, FOXC2, FOXD1, FOXD2, FOXD3, FOXE1, FOXE3, FOXF1, FOXF2, FOXG1, FOXH1, FOXI1, FOXI3, FOXJ1, FOXJ2, FOXJ3, FOXK1, FOXK2, FOXL1, FOXL2, FOXM1, FOXN1, FOXN2, FOXN3, FOXN4, FOXO1, FOXO3, FOXO3B, FOXO4, FOXO6, FOXP1, FOXP2, FOXP3, FOXP4, FOXQ1, FOXR2, FOXRED1, FOXRED2, FOXS1, FPGS, FPGT, FPR1, FPR2, FPR3
39. FRA10AC1, FRAS1, FRAT1, FRAT2, FREM1, FREM2, FREM3, FRG1, FRK, FRMD1, FRMD3, FRMD4A, FRMD4B, FRMD5, FRMD6, FRMD7, FRMD8, FRMD8P1, FRMPD1, FRMPD2, FRMPD3, FRMPD4, FRRS1, FRRS1L, FRS2, FRS3, FRY, FRYL, FRZB, FSAF1, FSBP, FSCB, FSCN1, FSCN2, FSCN3, FSD1, FSD1L, FSD2, FSHB, FSIP1, FSIP2, FST, FSTL1, FSTL3, FSTL4, FSTL5, FTCD, FTH1, FTH1P19, FTHL17
40. FTL, FTMT, FTO, FTSJ1, FTSJ3, FUBP1, FUBP3, FUCA1, FUCA2, FUNDC1, FUNDC2, FUOM, FURIN, FUS, FUT1, FUT10, FUT11, FUT2, FUT3, FUT4, FUT6, FUT7, FUT8, FUT9, FUZ, FXN, FXR1, FXR2, FXYD1, FXYD2, FXYD3, FXYD4, FXYD5, FXYD6, FXYD7, FYB1, FYB2, FYCO1, FYN, FYTTD1, FZD1, FZD10, FZD2, FZD3, FZD4, FZD5, FZD6, FZD7, FZD8, FZD9
41. FZR1, G0S2, G2E3, G3BP1, G3BP2, G6PC1, G6PC3, G6PD, GAA, GAB1, GAB2, GAB3, GABARAP, GABARAPL1, GABARAPL2, GABBR1, GABBR2, GABPA, GABPB1, GABPB2, GABRA1, GABRA2, GABRA3, GABRA4, GABRA5, GABRA6, GABRB1, GABRB2, GABRB3, GABRD, GABRE, GABRG1, GABRG2, GABRP, GABRQ, GAD1, GAD2, GADD45A, GADD45B, GADD45GIP1, GADL1, GAGE10, GAK, GAL, GAL3ST1, GAL3ST2, GAL3ST3, GAL3ST4, GALC, GALE
42. GALK1, GALK2, GALM, GALNS, GALNT1, GALNT10, GALNT11, GALNT12, GALNT13, GALNT14, GALNT15, GALNT16, GALNT17, GALNT18, GALNT2, GALNT3, GALNT4, GALNT5, GALNT6, GALNT7, GALNT8, GALNT9, GALR2, GALT, GAMT, GAN, GANAB, GANC, GAP43, GAPDH, GAPDHS, GAPT, GAPVD1, GAR1, GAREM1, GAREM2, GARIN2, GARIN3, GARIN4, GARIN5A, GARIN5B, GARIN6, GARNL3, GARRE1, GARS1, GART, GAS1, GAS2, GAS2L1, GAS2L2
43. GAS2L3, GAS6, GAS7, GAS8, GASK1A, GASK1B, GAST, GATA1, GATA2, GATA3, GATA4, GATA5, GATA6, GATAD1, GATAD2A, GATAD2B, GATB, GATC, GATD1, GATD3, GATM, GBA1, GBA2, GBA3, GBE1, GBF1, GBGT1, GBP1, GBP2, GBP3, GBP4, GBP5, GBP6, GBP7, GBX1, GBX2, GC, GCA, GCAT, GCC1, GCC2, GCDH, GCFC2, GCG, GCGR, GCH1, GCHFR, GCK, GCKR, GCLC
44. GCLM, GCM1, GCN1, GCNA, GCNT1, GCNT2, GCNT3, GCNT4, GCSAM, GCSAML, GCSH, GDA, GDAP1, GDAP1L1, GDAP2, GDE1, GDF10, GDF11, GDF15, GDF2, GDF3, GDF5, GDF6, GDF7, GDF9, GDI1, GDI2, GDPD1, GDPD2, GDPD3, GDPD5, GDPGP1, GEM, GEMIN2, GEMIN4, GEMIN5, GEMIN6, GEMIN7, GEMIN8, GEN1, GET1, GET3, GET4, GFAP, GFER, GFI1, GFI1B, GFM1, GFM2, GFOD1
45. GFOD2, GFPT1, GFPT2, GFRA1, GFRA2, GFRA3, GFUS, GGA1, GGA2, GGA3, GGACT, GGCT, GGCX, GGH, GGN, GGNBP2, GGPS1, GGT1, GGT2P, GGT5, GGT6, GGT7, GGTA1, GGTLC2, GH1, GH2, GHDC, GHITM, GHR, GHRH, GHRL, GID4, GID8, GIGYF1, GIGYF2, GIMAP1, GIMAP2, GIMAP4, GIMAP5, GIMAP6, GIMAP7, GIMAP8, GIMD1, GIN1, GINM1, GINS1, GINS2, GINS3, GINS4, GIP
46. GIPC1, GIPC2, GIPC3, GIT1, GIT2, GJA1, GJA3, GJA4, GJA5, GJA8, GJB1, GJB2, GJB3, GJB4, GJB5, GJB6, GJC1, GJC2, GJC3, GJD2, GJD4, GK, GK2, GK3, GK5, GKAP1, GKN1, GKN2, GLA, GLB1, GLB1L, GLB1L2, GLB1L3, GLCCI1, GLCE, GLDC, GLDN, GLE1, GLG1, GLI1, GLI2, GLI3, GLI4, GLIPR1, GLIPR1L1, GLIPR1L2, GLIPR2, GLIS1, GLIS2, GLIS3
47. GLMN, GLMP, GLO1, GLOD4, GLOD5, GLP2R, GLRA2, GLRA3, GLRB, GLRX, GLRX2, GLRX3, GLRX5, GLS, GLS2, GLT1D1, GLT8D1, GLT8D2, GLTP, GLTPD2, GLUD1, GLUD2, GLUL, GLYAT, GLYATL1, GLYATL1B, GLYATL2, GLYATL3, GLYCTK, GLYR1, GM2A, GMCL1, GMDS, GMEB1, GMEB2, GMFB, GMFG, GMIP, GMNN, GMPPA, GMPPB, GMPR, GMPR2, GMPS, GNA11, GNA12, GNA13, GNA14, GNA15, GNAI1
48. GNAI2, GNAI3, GNAL, GNAO1, GNAQ, GNAS, GNAT1, GNAT2, GNAT3, GNAZ, GNB1, GNB1L, GNB2, GNB3, GNB4, GNB5, GNE, GNG10, GNG11, GNG12, GNG13, GNG2, GNG3, GNG4, GNG5, GNG7, GNG8, GNGT1, GNGT2, GNL1, GNL2, GNL3, GNL3L, GNLY, GNMT, GNPAT, GNPDA1, GNPDA2, GNPNAT1, GNPTAB, GNPTG, GNRH1, GNS, GOLGA1, GOLGA2, GOLGA3, GOLGA4, GOLGA5, GOLGA6B, GOLGA6C
49. GOLGA6D, GOLGA6L7, GOLGA7, GOLGA7B, GOLGA8B, GOLGA8R, GOLGB1, GOLIM4, GOLM1, GOLM2, GOLPH3, GOLPH3L, GOLT1A, GOLT1B, GON4L, GON7, GOPC, GORAB, GORASP1, GORASP2, GOSR1, GOSR2, GOT1, GOT1L1, GOT2, GP1BA, GP1BB, GP2, GP5, GP6, GP9, GPA33, GPAA1, GPALPP1, GPAM, GPANK1, GPAT2, GPAT3, GPAT4, GPATCH1, GPATCH11, GPATCH2, GPATCH2L, GPATCH3, GPATCH4, GPATCH8, GPBAR1, GPBP1, GPBP1L1, GPC1
50. GPC2, GPC3, GPC4, GPC5, GPC6, GPCPD1, GPD1, GPD1L, GPD2, GPHA2, GPHN, GPI, GPIHBP1, GPKOW, GPLD1, GPM6A, GPM6B, GPN1, GPN2, GPN3, GPNMB, GPR107, GPR108, GPR132, GPR137, GPR137B, GPR137C, GPR141, GPR143, GPR146, GPR149, GPR15, GPR150, GPR153, GPR155, GPR156, GPR157, GPR158, GPR15LG, GPR161, GPR162, GPR17, GPR171, GPR174, GPR176, GPR179, GPR18, GPR180, GPR182, GPR183
51. GPR19, GPR25, GPR3, GPR31, GPR32, GPR34, GPR35, GPR37, GPR37L1, GPR39, GPR50, GPR52, GPR55, GPR62, GPR65, GPR68, GPR75, GPR82, GPR84, GPR87, GPR88, GPRASP1, GPRASP2, GPRASP3, GPRC5A, GPRC5B, GPRC5C, GPRC5D, GPRIN1, GPRIN2, GPRIN3, GPS1, GPS2, GPSM1, GPSM2, GPSM3, GPT, GPT2, GPX1, GPX2, GPX3, GPX4, GPX5, GPX6, GPX7, GPX8, GRAMD1A, GRAMD1B, GRAMD1C, GRAMD2A
52. GRAMD2B, GRAMD4, GRAP, GRAP2, GRB10, GRB14, GRB2, GRB7, GREB1, GREB1L, GREM1, GREM2, GRHL1, GRHL2, GRHL3, GRHPR, GRIA1, GRIA2, GRIA3, GRIA4, GRID1, GRID2, GRID2IP, GRIK1, GRIK2, GRIK3, GRIK4, GRIK5, GRIN1, GRIN2A, GRIN2B, GRIN2C, GRIN2D, GRIN3A, GRIN3B, GRINA, GRIP1, GRIP2, GRIPAP1, GRK1, GRK2, GRK3, GRK4, GRK5, GRK6, GRK7, GRM1, GRM2, GRM3, GRM4
53. GRM5, GRM6, GRM7, GRM8, GRN, GRP, GRPEL1, GRPEL2, GRPR, GRSF1, GRTP1, GRWD1, GSAP, GSC, GSDMA, GSDMB, GSDMC, GSDMD, GSDME, GSE1, GSG1, GSG1L, GSK3A, GSK3B, GSKIP, GSN, GSPT1, GSPT2, GSR, GSS, GSTA1, GSTA2, GSTA3, GSTA4, GSTA5, GSTCD, GSTK1, GSTM1, GSTM2, GSTM3, GSTM4, GSTM5, GSTO1, GSTO2, GSTP1, GSTT1, GSTZ1, GTDC1, GTF2A1, GTF2A1L
54. GTF2A2, GTF2B, GTF2E1, GTF2E2, GTF2F1, GTF2F2, GTF2H1, GTF2H2, GTF2H2C, GTF2H3, GTF2H4, GTF2H5, GTF2I, GTF2IRD1, GTF3A, GTF3C1, GTF3C2, GTF3C3, GTF3C4, GTF3C5, GTF3C6, GTPBP1, GTPBP10, GTPBP2, GTPBP3, GTPBP4, GTPBP6, GTPBP8, GTSE1, GTSF1, GTSF1L, GUCA1A, GUCA1B, GUCA2A, GUCA2B, GUCD1, GUCY1A1, GUCY1A2, GUCY1B1, GUCY2C, GUCY2D, GUCY2F, GUF1, GUK1, GULP1, GUSB, GUSBP1, GVINP1, GXYLT1, GXYLT2
55. GYG1, GYG2, GYPA, GYPC, GYS1, GYS2, GZF1, GZMA, GZMB, GZMH, GZMK, GZMM, H1-0, H1-1, H1-10, H1-2, H1-3, H1-4, H1-5, H1-6, H1-7, H2AC1, H2AC20, H2AC21, H2AJ, H2AL3, H2AP, H2AX, H2AZ1, H2AZ2, H2BC1, H2BC12L, H2BC13, H2BC14, H2BC18, H2BC26, H2BC5, H2BK1, H2BW2, H3-3A, H3-4, H3-5, H3-7, H3C11, H3C15, H4C4, H4C7, H6PD, HAAO, HABP2
56. HABP4, HACD1, HACD2, HACD3, HACD4, HACE1, HACL1, HADH, HADHA, HADHB, HAGH, HAGHL, HAL, HAMP, HAND1, HAND2, HAO1, HAO2, HAP1, HAPLN1, HAPLN2, HAPLN3, HAPLN4, HAPSTR1, HAPSTR2, HARBI1, HARS1, HARS2, HAS1, HAS2, HAS3, HASPIN, HAT1, HAUS1, HAUS2, HAUS3, HAUS4, HAUS5, HAUS6, HAUS7, HAUS8, HAVCR1, HAVCR2, HAX1, HBA2, HBB, HBD, HBE1, HBEGF, HBG1
57. HBG2, HBM, HBP1, HBQ1, HBS1L, HBZ, HCAR1, HCAR2, HCAR3, HCCS, HCFC1, HCFC1R1, HCFC2, HCK, HCLS1, HCN1, HCN2, HCN3, HCN4, HCP5, HCRT, HCST, HDAC1, HDAC10, HDAC11, HDAC2, HDAC3, HDAC4, HDAC5, HDAC6, HDAC7, HDAC8, HDAC9, HDC, HDDC2, HDDC3, HDGF, HDGFL1, HDGFL2, HDGFL3, HDHD2, HDHD3, HDHD5, HDLBP, HDX, HEATR1, HEATR3, HEATR4, HEATR5A, HEATR5B
58. HEATR6, HEATR9, HEBP1, HEBP2, HECA, HECTD1, HECTD2, HECTD3, HECTD4, HECW1, HECW2, HEG1, HELB, HELLS, HELQ, HELZ, HELZ2, HEMGN, HEMK1, HEMK2, HENMT1, HEPACAM, HEPACAM2, HEPH, HEPHL1, HERC1, HERC2, HERC2P3, HERC3, HERC4, HERC5, HERC6, HERPUD1, HERPUD2, HES1, HES4, HES6, HES7, HEXA, HEXB, HEXD, HEXIM1, HEXIM2, HEY1, HEY2, HEYL, HFE, HFM1, HGD, HGF
59. HGFAC, HGH1, HGS, HGSNAT, HHAT, HHATL, HHEX, HHIP, HHIPL1, HHIPL2, HHLA2, HIBADH, HIBCH, HIC1, HIC2, HID1, HIDE1, HIF1A, HIF1AN, HIGD1A, HIGD1B, HIGD2A, HIKESHI, HILPDA, HINFP, HINT1, HINT2, HINT3, HIP1, HIP1R, HIPK1, HIPK2, HIPK3, HIPK4, HIRA, HIRIP3, HIVEP1, HIVEP2, HIVEP3, HJURP, HJV, HK1, HK2, HK3, HKDC1, HLA-A, HLA-B, HLA-C, HLA-DMA, HLA-DMB
60. HLA-DOA, HLA-DOB, HLA-DPA1, HLA-DPB1, HLA-DQA1, HLA-DQA2, HLA-DQB1, HLA-DQB2, HLA-DRA, HLA-DRB1, HLA-DRB3, HLA-DRB4, HLA-DRB5, HLA-E, HLA-F, HLA-G, HLA-H, HLCS, HLF, HLTF, HLX, HM13, HMBOX1, HMBS, HMCES, HMCN1, HMCN2, HMG20A, HMG20B, HMGA1, HMGA2, HMGB1, HMGB1P1, HMGB2, HMGB3, HMGB4, HMGCL, HMGCLL1, HMGCR, HMGCS1, HMGCS2, HMGN1, HMGN2, HMGN3, HMGN4, HMGN5, HMGXB3, HMGXB4, HMMR, HMOX1
61. HMOX2, HMX1, HMX2, HMX3, HNF1A, HNF1B, HNF4A, HNF4G, HNMT, HNRNPA0, HNRNPA1, HNRNPA1L2, HNRNPA1L3, HNRNPA2B1, HNRNPA3, HNRNPAB, HNRNPC, HNRNPCL1, HNRNPCL2, HNRNPD, HNRNPDL, HNRNPF, HNRNPH1, HNRNPH2, HNRNPH3, HNRNPK, HNRNPL, HNRNPLL, HNRNPM, HNRNPR, HNRNPU, HNRNPUL1, HNRNPUL2, HOATZ, HOGA1, HOMER1, HOMER2, HOMER3, HOMEZ, HOOK1, HOOK2, HOOK3, HOPX, HORMAD1, HORMAD2, HOXA1, HOXA10, HOXA11, HOXA13, HOXA3
62. HOXA4, HOXA5, HOXA6, HOXA7, HOXA9, HOXB13, HOXB2, HOXB3, HOXB4, HOXB5, HOXB6, HOXB7, HOXB8, HOXB9, HOXC10, HOXC11, HOXC12, HOXC13, HOXC4, HOXC5, HOXC6, HOXC8, HOXC9, HOXD1, HOXD10, HOXD11, HOXD12, HOXD13, HOXD3, HOXD4, HOXD8, HOXD9, HP, HP1BP3, HPCA, HPCAL1, HPCAL4, HPD, HPDL, HPF1, HPGD, HPGDS, HPN, HPR, HPRT1, HPS1, HPS3, HPS4, HPS5, HPS6
63. HPSE, HPSE2, HPX, HR, HRAS, HRC, HRG, HRH1, HRH2, HRH3, HRH4, HRNR, HROB, HS1BP3, HS2ST1, HS3ST1, HS3ST2, HS3ST3A1, HS3ST3B1, HS3ST4, HS3ST5, HS3ST6, HS6ST1, HS6ST2, HS6ST3, HSBP1, HSCB, HSD11B1, HSD11B1L, HSD11B2, HSD17B1, HSD17B10, HSD17B11, HSD17B12, HSD17B13, HSD17B14, HSD17B2, HSD17B3, HSD17B4, HSD17B6, HSD17B7, HSD17B8, HSD3B1, HSD3B2, HSD3B7, HSDL1, HSDL2, HSF1, HSF2, HSF2BP
64. HSF4, HSF5, HSFX2, HSFY2, HSH2D, HSP90AA1, HSP90AA2P, HSP90AA4P, HSP90AA5P, HSP90AB1, HSP90AB2P, HSP90AB3P, HSP90AB4P, HSP90B1, HSP90B2P, HSPA12A, HSPA12B, HSPA13, HSPA14, HSPA1L, HSPA2, HSPA4, HSPA4L, HSPA5, HSPA6, HSPA7, HSPA8, HSPA9, HSPB1, HSPB2, HSPB3, HSPB6, HSPB7, HSPB8, HSPBAP1, HSPBP1, HSPD1, HSPE1, HSPG2, HSPH1, HTATIP2, HTATSF1, HTD2, HTN1, HTN3, HTR1A, HTR1B, HTR1E, HTR1F, HTR2A
65. HTR6, HTR7, HTRA1, HTRA2, HTRA3, HTRA4, HTT, HUNK, HUS1, HUS1B, HUWE1, HVCN1, HYAL1, HYAL2, HYAL3, HYCC1, HYCC2, HYDIN, HYI, HYKK, HYLS1, HYOU1, HYPK, IAH1, IARS1, IARS2, IBA57, IBSP, IBTK, ICA1, ICA1L, ICAM1, ICAM2, ICAM3, ICAM4, ICAM5, ICE1, ICE2, ICMT, ICOS, ICOSLG, ID1, ID2, ID3, ID4, IDE, IDH1, IDH2, IDH3A, IDH3B
66. IDH3G, IDI1, IDI2, IDNK, IDO1, IDS, IDUA, IER2, IER3, IER3IP1, IER5, IER5L, IFFO1, IFFO2, IFI16, IFI27, IFI27L2, IFI30, IFI35, IFI44, IFI44L, IFI6, IFIH1, IFIT1, IFIT2, IFIT3, IFIT5, IFITM1, IFITM10, IFITM2, IFITM3, IFNA10, IFNA13, IFNA14, IFNA16, IFNA2, IFNA5, IFNA6, IFNA7, IFNA8, IFNAR1, IFNAR2, IFNB1, IFNG, IFNGR1, IFNGR2, IFNL1, IFNLR1, IFNW1, IFRD1
67. IFRD2, IFT122, IFT140, IFT172, IFT20, IFT22, IFT25, IFT27, IFT43, IFT46, IFT52, IFT56, IFT57, IFT70A, IFT70B, IFT74, IFT80, IFT81, IFT88, IFTAP, IGBP1, IGBP1C, IGDCC3, IGDCC4, IGF1, IGF1R, IGF2, IGF2-AS, IGF2BP1, IGF2BP2, IGF2BP3, IGF2R, IGFALS, IGFBP1, IGFBP2, IGFBP3, IGFBP4, IGFBP5, IGFBP6, IGFBP7, IGFBPL1, IGFL1, IGFL2, IGFL3, IGFLR1, IGFN1, IGHA1, IGHA2, IGHD, IGHE
68. IGHG1, IGHG2, IGHG3, IGHG4, IGHM, IGHMBP2, IGHV1-18, IGHV1-2, IGHV1-24, IGHV1-3, IGHV1-45, IGHV1-46, IGHV1-58, IGHV1-69-2, IGHV1-69D, IGHV1-8, IGHV2-26, IGHV2-5, IGHV2-70, IGHV2-70D, IGHV3-11, IGHV3-13, IGHV3-15, IGHV3-16, IGHV3-20, IGHV3-21, IGHV3-23, IGHV3-35, IGHV3-38, IGHV3-38-3, IGHV3-43, IGHV3-43D, IGHV3-48, IGHV3-49, IGHV3-53, IGHV3-64, IGHV3-64D, IGHV3-66, IGHV3-7, IGHV3-72, IGHV3-73, IGHV3-74, IGHV3-9, IGHV4-28, IGHV4-30-2, IGHV4-30-4, IGHV4-31, IGHV4-34, IGHV4-38-2, IGHV4-39
69. IGHV4-4, IGHV4-59, IGHV4-61, IGHV5-10-1, IGHV5-51, IGHV6-1, IGHV7-4-1, IGHV7-81, IGKC, IGKV1-16, IGKV1-17, IGKV1-27, IGKV1-5, IGKV1-6, IGKV1-8, IGKV1-9, IGKV1D-16, IGKV1D-17, IGKV1D-42, IGKV1D-43, IGKV1D-8, IGKV2-24, IGKV2-29, IGKV2-30, IGKV2D-24, IGKV2D-26, IGKV2D-29, IGKV2D-30, IGKV3-11, IGKV3-15, IGKV3-20, IGKV3-7, IGKV3D-15, IGKV3D-20, IGKV3D-7, IGKV4-1, IGKV5-2, IGKV6-21, IGKV6D-41, IGLC2, IGLC3, IGLC6, IGLC7, IGLL1, IGLL5, IGLON5, IGLV1-36, IGLV1-40, IGLV1-44, IGLV1-47
70. IGLV1-50, IGLV1-51, IGLV10-54, IGLV2-11, IGLV2-14, IGLV2-18, IGLV2-23, IGLV2-8, IGLV3-1, IGLV3-10, IGLV3-12, IGLV3-16, IGLV3-19, IGLV3-21, IGLV3-22, IGLV3-25, IGLV3-27, IGLV3-9, IGLV4-3, IGLV4-60, IGLV4-69, IGLV5-37, IGLV5-39, IGLV5-45, IGLV5-48, IGLV5-52, IGLV6-57, IGLV7-43, IGLV7-46, IGLV8-61, IGLV9-49, IGSF1, IGSF10, IGSF11, IGSF21, IGSF3, IGSF5, IGSF6, IGSF8, IGSF9, IGSF9B, IHH, IHO1, IK, IKBIP, IKBKB, IKBKE, IKBKG, IKZF1, IKZF2
71. IKZF3, IKZF4, IKZF5, IL10, IL10RA, IL10RB, IL11, IL11RA, IL12A, IL12B, IL12RB1, IL12RB2, IL13, IL13RA1, IL13RA2, IL15RA, IL16, IL17A, IL17B, IL17D, IL17F, IL17RA, IL17RB, IL17RC, IL17RD, IL17REL, IL18, IL18BP, IL18R1, IL19, IL1A, IL1B, IL1F10, IL1R1, IL1R2, IL1RAP, IL1RAPL1, IL1RAPL2, IL1RL1, IL1RL2, IL1RN, IL2, IL20, IL20RA, IL20RB, IL21, IL21R, IL22, IL22RA1, IL23A
72. IL23R, IL24, IL25, IL26, IL27RA, IL2RA, IL2RB, IL2RG, IL31RA, IL32, IL33, IL34, IL36A, IL36B, IL36G, IL36RN, IL37, IL3RA, IL4, IL4I1, IL4R, IL5RA, IL6, IL6R, IL6ST, IL7R, IL9R, ILDR1, ILDR2, ILF2, ILF3, ILK, ILKAP, ILRUN, ILVBL, IMMP1L, IMMP2L, IMMT, IMP3, IMP4, IMPA1, IMPA2, IMPACT, IMPDH1, IMPDH2, IMPG1, IMPG2, IMUP, INA, INAFM1

Category: Proteomics identification (part 2 of 5)